MNXR168678: reaction in the MetaNetX namespace

Reaction: a fatty acid (MNXM1371144) + N,1-diacyl-sn-glycero-3-phosphoethanolamine (MNXM728660) = an N-acyl-1,2-diacyl-sn-glycero-3-phosphoethanolamine (MNXM739009) + H2O (WATER)
Not balanced or not checked.
Compounds:
- a fatty acid (MNXM1371144; chebi:28868), CO2*, charge -1, SMILES [*]C(=O)[O-]
- N,1-diacyl-sn-glycero-3-phosphoethanolamine (MNXM728660; chebi:85216), C7H11NO8P*2, charge -1, SMILES [*]C(=O)NCCOP(=O)([O-])OC[C@H](O)COC([*])=O
- an N-acyl-1,2-diacyl-sn-glycero-3-phosphoethanolamine (MNXM739009; chebi:62537), C8H10NO9P*3, charge -1, SMILES [*]C(=O)NCCOP(=O)([O-])OC[C@@H](COC([*])=O)OC([*])=O
- H2O (WATER; mnx:WATER), H2O, charge 0, SMILES [H]O[H]

The same reaction in each source database:
- Rhea 45460: an N-acyl-1,2-diacyl-sn-glycero-3-phosphoethanolamine + H2O = N,1-diacyl-sn-glycero-3-phosphoethanolamine + a fatty acid + H(+)
